Text mining of the figure suggests these Homo sapiens genes: IRS1, IRS2, NRG1, IRS4, NRG2

Caption: IRS4 signaling in malignant cells and therapy resistance. (A) Simplified IRS (insulin receptor substrate) 2-induced phosphatidylinositol phosphate kinase (PI3K) signaling cascade in normal cells expressing IRS1 and IRS2 (left) or cells expressing IRS4 (right). In most normal cells either IRS1 or IRS2, or both IRSs are expressed, whereas IRS4 is rarely expressed. IRS1 and IRS2 activity is kept in check by negative feedback via SHP2 (Src homology phosphatase 2) mediated tyrosine dephosphorylation. In cancer cells, various mutagenic events may activate IRS4, which is irresponsive to SHP2 mediated feedback and hyperactivates the PI3K pathway leading to tumor growth. (B) Tumorigenesis requires continues stimulation of the PI3K and mitogen-activated protein kinase (MAPK)-pathways. The HER2/HER3 (human epidermal growth factor receptor 2/3) heterodimer may provide both these signals in a subset of tumors, where HER2 provides the MAPK signal and HER3 the PI3K signal. IRS4 synergistically enhances HER2-induced tumorigenesis by hyperactivating the PI3K pathway. Trastuzumab (humanized monoclonal antibodies against HER2) and lapatinib (a tyrosine kinase inhibitor inhibiting HER2 kinase activity) prevent the oncogenic signals of HER2 and HER3, but this is circumvented by IRS4-induced hyperactivation of the PI3K pathway, leading to therapy resistance. NRG1 and NRG2: ligands for HER3. RTK: receptor tyrosine kinase. Thickness of the arrows indicates strength of signaling. Red “X” indicates no interaction.
Paper: Insulin receptor substrate 4 (IRS4) is a constitutive active oncogenic driver collaborating with HER2 and causing therapeutic resistance. Gerjon J. Ikink, et al. Mol Cell Oncol. 2017;4(2):e1279722. PMC5383353, F1
Pathway figure: IRS4 signaling in malignant cells and therapy resistance
